Biological and neurological activities of astaxanthin
Biological and neurological activities of astaxanthin. Pan Si, et al. Mol Med Rep. 2022 Oct;26(4):300. PMC9435021, F3

The antioxidant, anti-inflammatory and anti-apoptotic properties of AST. AST can activate phosphoinositide 3-kinase/protein kinase B and nuclear factor erythroid 2-related factor 2 signaling pathways, leading to the production of heme oxygenase-1, NAD(P)H quinone oxidoreductase-1, glutathione-S-transferase-α1, glutamate-cysteine ligase modifier subunit and glutamate-cysteine ligase catalytic subunit for the attenuation of oxidant effects. The NF-κB signaling pathway is initially activated by tumor necrosis factor and produces pro-inflammatory cytokines, chemokines and growth factors, such as IL-1β, IL-6 and tumor necrosis factor α. AST can block excessive NF-κB signaling and downregulate the expression of pro-inflammatory cytokines. AST reduces the expression of inflammatory factors and suppresses the activation of caspases and Bax, while increasing the level of Bcl-2. Red arrows indicate inhibitory action and black arrows denote enhancement action. AST, astaxanthin; Casp, caspase; MDA, malondialdehyde; IL-1β, interleukin-1 β; TNF-α, tumor necrosis factor α; IL-6, interleukin-6; JNK, c-Jun N-terminal kinase; AD, Alzheimer's disease; p-IKKα, p-IκB kinase α; Bcl-2, B-cell lymphoma-2; HO-1, heme oxygenase-1; Nrf2, nuclear factor erythroid 2-related factor 2; Akt, Akt, protein kinase B; GSK-3β, glycogen synthase kinase 3β; PARP, poly (ADP-ribose) polymerase; AIF, apoptosis inducing factor; ROS, reactive oxygen species; Bax, BCL2-Associated X; Cyt-c, cytochrome c; NMDA, N-methyl-D-aspartate; PD, Parkinson's disease; NOX2, nitrogen oxide 2; SOD, superoxide dismutase; GSH, glutathione; IR, ischemic reperfusion; NQO1, NAD(P)H quinone oxidoreductase-1; GFAP, glial fibrillary acidic protein;MAP-2, microtubule-associated protein-2; BDNF, brain-derived neurotrophic factor; GAP-43, growth-associated protein 43; NO, nitric oxide; iNOS, inducible nitric oxide; MDA, malondialdehyde; CAT, catalase; GPX, Glutathione peroxidase; GST-α1, glutathione-s-transferase-α1;SAH, subarachnoid hemorrhage; ICAM-1a, intercellular cell adhesion molecule-1 a; Apaf-1, apoptotic protease activating factor-1.

Candidate Homo sapiens genes, from OCR of the figure and alias matching: CASP9, CASP3, BAD, BAX, MAF, GCLM, GCLC, TNF, TRADD
Candidate Mus musculus genes, from OCR of the figure and alias matching: Bad, Bax, ras, Maf, 106821731, Gclm, Gclc, Tnf, Tradd
